Pathway: Sphingolipid metabolism
Organism: Schizosaccharomyces pombe (strain 972 / ATCC 24843) (Fission yeast)

Class: Sphingolipid metabolism

Member: Ceramide very long chain fatty acid hydroxylase scs7, gene scs7, UniProt O13846, EC 1.14.18.-
  Cofactors: Zn(2+)
  Location: Endoplasmic reticulum membrane; Multi-pass membrane protein
  Function: Ceramide hydroxylase involved in the hydroxylation of sphingolipid-associated very long chain fatty acids. Postulated to hydroxylate the very long chain fatty acid of dihydroceramides and phytoceramides at C-2.
  Evidence for the pathway: by similarity
